The transforming growth factorB (TGFB) pathway
Regulation of Ubiquitin Enzymes in the TGF-β Pathway. Prasanna Vasudevan Iyengar. Int J Mol Sci. 2017 Apr;18(4):877. PMC5412458, Figure 1

Schematic representation of the transforming growth factor-β (TGF-β) pathway. Left-hand side of the dotted line represents canonical pathway, wherein signaling is transmitted by a SMAD (sma and mothers against decapentaplegic)-dependent mechanism, whereas the right-hand side represents non-canonical pathway, which is SMAD-independent. R-SMADs: Regulatory elements SMADs, Ubi: Ubiquitin, JNK: c-Jun N-terminal kinase, TAK1: TGF-β associated kinase 1, TRAF6: TNF receptor-associated factor 6, P: Phosphate group.

Possible Homo sapiens genes, matched automatically to the figure's text: MAPK11, MAPK13, MAPK12, NR2C2, MAPK14, MAPK10, MAPK8, SMAD4, TGFB2, MAPK9, TGFB3, TGFB1, TRAF6
